Pathway: Polycomb repressive complex - Homo sapiens (human)
KEGG pathway hsa03083
Organism: Homo sapiens (human) (Eukaryotes > Animals > Mammals > Primates)
Class: Genetic Information Processing > Chromosome

[Genes]
EPOP (100170841): elongin BC and polycomb repressive complex 2 associated protein [K26259]
COMMD3-BMI1 (100532731): COMMD3-BMI1 readthrough [K11459]
YAF2 (10138): YY1 associated factor 2 [K11468]
DCAF7 (10238): DDB1 and CUL4 associated factor 7 [K11805]
PCGF3 (10336): polycomb group ring finger 3 [K11488]
SCML2 (10389): Scm polycomb group protein like 2 [K11465]
USP16 (10600): ubiquitin specific peptidase 16 [K11844; EC 3.4.19.12]
WDR5 (11091): WD repeat domain 5 [K14963]
CBX3 (11335): chromobox 3 [K11586]
MBD6 (114785): methyl-CpG binding domain protein 6 [K26585]
AEBP2 (121536): AE binding protein 2 [K17452]
CREBBP (1387): CREB binding lysine acetyltransferase [K04498; EC 2.3.1.48]
CSNK2B (1460): casein kinase 2 beta [K03115]
ASXL1 (171023): ASXL transcriptional regulator 1 [K11471]
E2F6 (1876): E2F transcription factor 6 [K09390]
PHC1 (1911): polyhomeotic homolog 1 [K11456]
PHC2 (1912): polyhomeotic homolog 2 [K11457]
EP300 (2033): EP300 lysine acetyltransferase [K04498; EC 2.3.1.48]
EZH1 (2145): enhancer of zeste 1 polycomb repressive complex 2 subunit [K17451; EC 2.1.1.356]
EZH2 (2146): enhancer of zeste 2 polycomb repressive complex 2 subunit [K11430; EC 2.1.1.356]
FOXK1 (221937): forkhead box K1 [K09404]
MTF2 (22823): metal response element binding transcription factor 2 [K11485]
SCMH1 (22955): Scm polycomb group protein homolog 1 [K11461]
KDM2A (22992): lysine demethylase 2A [K10276; EC 1.14.11.27]
MGA (23269): MAX dimerization protein MGA [K23399]
RYBP (23429): RING1 and YY1 binding protein [K11469]
CBX6 (23466): chromobox 6 [K11453]
CBX7 (23492): chromobox 7 [K11454]
SUZ12 (23512): SUZ12 polycomb repressive complex 2 subunit [K11463]
AUTS2 (26053): activator of transcription and developmental regulator AUTS2 [K23214]
PHF19 (26147): PHD finger protein 19 [K11486]
HCFC1 (3054): host cell factor C1 [K14966]
HDAC1 (3065): histone deacetylase 1 [K06067; EC 3.5.1.98]
HDAC2 (3066): histone deacetylase 2 [K06067; EC 3.5.1.98]
FOXK2 (3607): forkhead box K2 [K09404]
JARID2 (3720): jumonji and AT-rich interaction domain containing 2 [K11478]
YY2 (404281): YY2 transcription factor [K09201]
MAX (4149): MYC associated factor X [K04453]
SFMBT1 (51460): Scm like with four mbt domains 1 [K26269]
UBE2D4 (51619): ubiquitin conjugating enzyme E2 D4 [K06689; EC 2.3.2.23]
PHF1 (5252): PHD finger protein 1 [K11467]
WDR5B (54554): WD repeat domain 5B [K14963]
BCOR (54880): BCL6 corepressor [K23215]
TEX10 (54881): testis expressed 10 [K14827]
ASXL2 (55252): ASXL transcriptional regulator 2 [K11471]
MBD5 (55777): methyl-CpG binding domain protein 5 [K23219]
CBX8 (57332): chromobox 8 [K11455]
FBRSL1 (57666): fibrosin like 1 [K26254]
SFMBT2 (57713): Scm like with four mbt domains 2 [K26269]
RBBP4 (5928): RB binding protein 4, chromatin remodeling factor [K10752]
RBBP7 (5931): RB binding protein 7, chromatin remodeling factor [K11659]
RING1 (6015): ring finger protein 1 [K10695; EC 2.3.2.27]
RNF2 (6045): ring finger protein 2 [K10695; EC 2.3.2.27]
BCORL1 (63035): BCL6 corepressor like 1 [K26199]
SCML1 (6322): Scm polycomb group protein like 1 [K11464]
FBRS (64319): fibrosin [K26253]
BMI1 (648): BMI1 proto-oncogene, polycomb ring finger [K11459]
SKP1 (6500): S-phase kinase associated protein 1 [K03094]
TFDP1 (7027): transcription factor Dp-1 [K04683]
UBE2D1 (7321): ubiquitin conjugating enzyme E2 D1 [K06689; EC 2.3.2.23]
UBE2D2 (7322): ubiquitin conjugating enzyme E2 D2 [K06689; EC 2.3.2.23]
UBE2D3 (7323): ubiquitin conjugating enzyme E2 D3 [K06689; EC 2.3.2.23]
YY1 (7528): YY1 transcription factor [K09201]
PCGF2 (7703): polycomb group ring finger 2 [K11460]
USP7 (7874): ubiquitin specific peptidase 7 [K11838; EC 3.4.19.12]
PHC3 (80012): polyhomeotic homolog 3 [K11458]
ASXL3 (80816): ASXL transcriptional regulator 3 [K11471]
BAP1 (8314): BRCA1 associated deubiquitinase 1 [K08588; EC 3.4.19.12]
L3MBTL2 (83746): L3MBTL histone methyl-lysine binding protein 2 [K24387]
PCGF6 (84108): polycomb group ring finger 6 [K11470]
PCGF5 (84333): polycomb group ring finger 5 [K11489]
LCOR (84458): ligand dependent nuclear receptor corepressor [K26260]
KDM2B (84678): lysine demethylase 2B [K10276; EC 1.14.11.27]
OGT (8473): O-linked N-acetylglucosamine (GlcNAc) transferase [K09667; EC 2.4.1.255]
CBX2 (84733): chromobox 2 [K11451]
PCGF1 (84759): polycomb group ring finger 1 [K11487]
USP45 (85015): ubiquitin specific peptidase 45 [K11844; EC 3.4.19.12]
CBX4 (8535): chromobox 4 [K11452; EC 2.3.2.-]
EED (8726): embryonic ectoderm development [K11462]
AURKB (9212): aurora kinase B [K11479; EC 2.7.11.1]

[Drugs]
Pociredir (USAN/INN)

[References]
Richly H et al. Roles of the Polycomb group proteins in stem cells and cancer. Cell Death Dis 2:e204 (2011) doi:10.1038/cddis.2011.84
Chittock EC et al. Molecular architecture of polycomb repressive complexes. Biochem Soc Trans 45:193-205 (2017) doi:10.1042/BST20160173
Geng Z and Gao Z. Mammalian PRC1 Complexes: Compositional Complexity and Diverse Molecular Mechanisms. Int J Mol Sci 21:ijms21228594 (2020) doi:10.3390/ijms21228594
Kim JJ and Kingston RE. Context-specific Polycomb mechanisms in development. Nat Rev Genet 23:680-695 (2022) doi:10.1038/s41576-022-00499-0
Dong GJ et al. Critical Roles of Polycomb Repressive Complexes in Transcription and Cancer. Int J Mol Sci 23:ijms23179574 (2022) doi:10.3390/ijms23179574
Ryan CW et al. H2A monoubiquitination: insights from human genetics and animal models. Hum Genet 10.1007/s00439-023-02557-x (2023) doi:10.1007/s00439-023-02557-x
